NAD biosynthesis from nicotinamide

Organisms with evidence: Aggregatibacter actinomycetemcomitans, Chromobacterium violaceum, Deinococcus radiodurans, Haemophilus ducreyi, Mycoplasma genitalium, Mycoplasma pneumoniae M129, Pasteurella multocida, Shewanella putrefaciens, Synechococcus elongatus, Synechocystis sp. PCC 6803
Source: MetaCyc

Identifier: NAD-BIOSYNTHESIS-III
Synonyms: nicotinamide adenine dinucleotide biosynthesis
Pathway class: NAD Biosynthesis
Expected taxonomic range: Bacteria
Key reactions: nicotinamide phosphoribosyltransferase
References: PMID 16585762, 4356297, 12446641, 12648681, 14724176, 11157928, 14742562, 2946387, 15381699, 12555668, 7768863

Summary:
General Background

Nicotinamide adenine dinucleotide (NAD) and its phosphorylated derivative, nicotinamide adenine dinucleotide phosphate (NADP) are two of the most important coenzymes in redox reactions in the cell. Generally, NAD is involved in catabolic reactions, while NADP is involved in anabolic reactions. Because of the positive charge on the nitrogen atom in the nicotinamide ring, the oxidized forms of these compounds are often depicted as NAD+ and NADP+, respectively.

Most oxidation reactions in cells are accomplished by the removal of hydrogen atoms. In reactions where NAD or NADP participate, two hydrogen atoms are typically removed from the substrate. During the reduction of NAD+ (or NADP+) the molecule acquires two electrons and one proton, while the second proton is released into the medium. Thus a typical reaction involving NAD is in the form:

NAD+ + 2H -> NADH + H+

Additional roles for NAD in the cell have been suggested, including involvement in transcriptional regulation, longevity, and age-associated diseases. In yeast, it has been shown that NAD affects longevity and transcriptional silencing through the regulation of the Sir2p family of NAD-dependent deacetylases [PMID 12648681, 14724176].

NAD is synthesised via two major pathways in both prokaryotic and eukaryotic systems; the de novo pathway, and the salvage pathway. In the prokaryotic de novo pathway, the nicotinate moiety of NAD is synthesized from aspartate (see NAD biosynthesis I (from aspartate), while in eukaryotes the de novo pathway starts with tryptophan (NAD biosynthesis II (from tryptophan)).

About This Pathway

Members of the family Pasteurellaceae do not poccess either the NAD de novo biosynthesis pathway or the NAD salvage pathway, and rely on the presence of NAD or related compounds in the growth medium. They have been classified into two distinct classes based on their specific requirement: members of the so called "V-factor-dependent" class, which includes the pathogen Haemophilus influenzae, require supplements in which the pyridine nucleotide source must possess an intact pyridine-ribose bond and the pyridine-carbonyl group must be amidated. Thus, they require either NAD, nicotineamide mononucleotide (NMN) or nicotinamide riboside (NR). On the other hand, members of the "V-factor-independent" class possess the enzyme nicotinamide phosphoribosyl transferase, which converts nicotinamide (NAm) to NMN, and are able to to synthesize NAD from NAm as well [PMID 2946387].

In 1973 Kasarov and Moat reported the presence of nicotinamide phosphoribosyltransferase in Haemophilus haemoglobinophilus [PMID 4356297]. Almost three decades later, Martin et al were able to clone the gene encoding the enzyme from pNAD1, a plasmid of Haemophilus ducreyi which confers V-factor independence on that strain [PMID 14742562, 11157928]. The presence of this gene, named nadV, was shown to confer V-factor independence on other strains, including Haemophilus influenzae and Actinobacillus pleuropneumoniae [PMID 11157928].

While a similar gene has not been found in Escherichia coli [PMID 12446641], genes with significant sequence homology were found in many other organisms, including the human pre-B-cell colony enhancing factor PBEF and the bacterial species Mycoplasma genitalium, Mycoplasma pneumoniae, Shewanella putrefaciens, Synechocystis sp., Deinococcus radiodurans, Pasteurella multocida, and Actinobacillus actinomycetemcomitans [PMID 11157928]. The human pre-B-cell colony enhancing factor has been purifed and shown to be a nicotinamide phosphoribosyltransferase [PMID 12555668, 15381699].

Unlike the reaction catalyzed by NadV, the second reaction in this pathway is not unique. It is part of an NAD salvage pathway found in many organsms including Escherichia coli (see NAD salvage pathway II). In these organisms the reaction is catalyzed by the fusion protein nicotinamide mononucleotide adenylyltransferase / ribosylnicotineamide kinase encoded by the nadR gene.

In some cases, such as the case of Haemophilus ducreyi, both NadV and NadR exist simultaneously, and combined they catalyze this pathway [PMID 12446641].

Yet in other organisms the second reaction is catalyzed by a different protein, encoded by the nadM gene which (in these organisms) is usually found in the same operon as the nadV gene. nadM encodes a bifunctional enzyme similar to both archaeal nicotinamide mononucleotide adenylyltransferase and archaeal 'Nudix' (nucleoside diphosphate linked moiety X) hydrolases (enzymes that catalyze the hydrolysis of a phosphate from ADP sugars, such as ADP-D-ribose). It has been suggested that in these organisms this pathway is responsible for the recycling of endogenous nicotinamide, which may be generated by the hydrolysis of NAD to nicotinamide and ADP-ribose by a documented but not characterized enzyme [PMID 7768863, 16585762]. Such a pathway would provide an explanation for the Nudix hydrolase portion of the fusion protein.

Reaction steps:
1. nicotinamide + 5-phospho-α-D-ribose 1-diphosphate + H+ => β-nicotinamide D-ribonucleotide + diphosphate (EC 2.4.2.12; 2.4.2.12-RXN)
   enzyme: nicotinamide phosphoribosyltransferase [Haemophilus ducreyi], encoded by nadV (Q9APM3)
   enzyme: nicotinamide phosphoribosyltransferase [Synechocystis sp. PCC 6803], encoded by slr0788 (Q55929)
2. H+ + β-nicotinamide D-ribonucleotide + ATP => NAD+ + diphosphate (EC 2.7.7.1; 2.7.7.1-RXN)
   enzyme: nicotinamide mononucleotide adenylyltransferase [Homo sapiens], encoded by NMNAT3 (FKSG76), NMNAT1 (Q9HAN9), NMNAT2 (Q9BZQ4)
   enzyme: nicotinamide mononucleotide adenylyltransferase [Sulfolobus solfataricus], encoded by nadM (SSO0255); activated by sulfate (allosteric)
   enzyme: nicotinamide mononucleotide adenylyltransferase [Synechocystis sp. PCC 6803], encoded by nadM (slr0787); cofactors: Co2+, Mg2+, Mn2+
   enzyme: nicotinamide mononucleotide adenylyltransferase [Haemophilus influenzae], encoded by nadR (HI_0763)
   enzyme: nicotinamide mononucleotide adenylyltransferase [Saccharomyces cerevisiae], encoded by NMA2 (YGR010W), NMA1 (YLR328W)
   enzyme: NMN adenylyltransferase [Escherichia coli], encoded by nadR (b4390); cofactors: Mg2+; located in cytosol, inner membrane (sensu Gram-negative Bacteria)

Genes (9): nadV, slr0788, NMNAT3, nadM, NMNAT1, nadR, NMNAT2, NMA2, NMA1
